Organism: Saccharomyces cerevisiae S288C
Source: CYC2008 curated catalogue

Subunits:
- CCZ1
- MON1

Method: Affinity Capture-Western
References: PMID 12364329

Complex: Mon1p/Ccz1p complex